Relations of Homo sapiens TACC1 in Comparative Toxicogenomics Database, through Pathway Commons
This database curates links between chemicals and genes. Its gene-to-gene pairs are inferred by rule, often only because both genes are linked to the same chemical, so the cited papers may not show a direct effect.

TACC1 has its expression controlled by ESR2 [PMID 19059307]; INS [PMID 28628672]; NOG [PMID 27188386]; PPARA [PMID 19710929].
TACC1 has its state changed by AQP7 [PMID 11972053, 32406909]; AQP9 [PMID 11972053, 19341753, 32406909]; AS3MT [PMID 28537708, 32406909]; CTSL [PMID 23968587, 32406909]; GSTO1 [PMID 16930657, 32406909]; PNP [PMID 12928150, 19248796, 32406909]; SLCO1B1 [PMID 16479312, 32406909].
TACC1 is affected by 17beta-estradiol [PMID 14699072, 15072547, 18984771, 19619570]; 17beta-hydroxy-17-methylestra-4,9,11-trien-3-one [PMID 17010196]; 2,3,7,8-tetrachlorodibenzodioxine [PMID 19619570, 33387578]; 3-isobutyl-1-methyl-7H-xanthine [PMID 28628672]; 5-aza-2'-deoxycytidine [PMID 23300844]; Aflatoxin B2 alpha [PMID 30157460]; Arsenic Trioxide [PMID 20458559]; FR900359 [PMID 37730182]; N(alpha)-methyl-L-tryptophan [PMID 31054353]; Silver [PMID 26551752]; afimoxifene [PMID 15072547, 18984771, 21233418]; aflatoxin B1 [PMID 30157460]; arsenite(3-) [PMID 32406909]; belinostat [PMID 19606018]; benzo[a]pyrene [PMID 20106945, 27901495, 30157460]; benzo[a]pyrene diol epoxide I [PMID 20018196]; bis(2-ethylhexyl) phthalate [PMID 31163220]; bisphenol A [PMID 28628672]; caffeine [PMID 35688186]; cisplatin [PMID 23300844, 27392435]; copper(II) sulfate [PMID 19549813]; coumarin [PMID 35688186]; cycloheximide [PMID 15072547]; cyclosporin A [PMID 25562108, 27989131]; dexamethasone [PMID 28628672].
TACC1 is affected by dorsomorphin [PMID 27188386]; entinostat [PMID 26272509, 27188386]; estrogen [PMID 21233418]; fulvestrant [PMID 15072547, 18984771]; hydrogen peroxide [PMID 20044591]; indometacin [PMID 28628672]; ivermectin [PMID 32959892]; lead(0) [PMID 19921347, 28903495]; menadione [PMID 20044591]; mercury dibromide [PMID 26272509, 27188386]; methyl methanesulfonate [PMID 23649840]; methylmercury chloride [PMID 28001369]; panobinostat [PMID 26272509, 27188386]; paracetamol [PMID 29067470]; perfluorooctanoic acid [PMID 26879310]; phenylmercury acetate [PMID 26272509, 27188386]; pirinixic acid [PMID 19710929]; raloxifene hydrochloride [PMID 14699072, 19059307]; tamoxifen [PMID 14699072, 19059307]; torcetrapib [PMID 23228038]; trichostatin A [PMID 19606018, 24935251, 26272509, 27188386]; valproic acid [PMID 23179753, 24935251, 25979313, 26272509, 27188386, 28001369 and 1 more]; vorinostat [PMID 22083351].
TACC1 is in a complex with G3BP1.